MNXR154769: Metabolism (Formation/Degradation) of AsnPheAsp

Reaction: L-asparagine (MNXM1107821) + L-aspartate (MNXM1364497) + L-phenylalanine (MNXM741664) = Asparaginyl-Phenylalanyl-Aspartate (MNXM744641) + 2 H2O (WATER)
Mass and charge balanced.
Compounds:
- L-asparagine (MNXM1107821; chebi:58048), C4H8N2O3, charge 0, SMILES NC(=O)C[C@H]([NH3+])C(=O)[O-]
- L-aspartate (MNXM1364497; chebi:29991), C4H6NO4, charge -1, SMILES [NH3+][C@@H](CC(=O)[O-])C(=O)[O-]
- L-phenylalanine (MNXM741664; chebi:58095), C9H11NO2, charge 0, SMILES [NH3+][C@@H](CC1=CC=CC=C1)C(=O)[O-]
- Asparaginyl-Phenylalanyl-Aspartate (MNXM744641; biggM:asnpheasp), C17H21N4O7, charge -1, SMILES NC(=O)C[C@@H](N)C(=O)N[C@@H](CC1=CC=CC=C1)C(=O)N[C@H](CC(=O)[O-])C(=O)O
- H2O (WATER; mnx:WATER), H2O, charge 0, SMILES [H]O[H]

The same reaction in each source database:
- BiGG ASNPHEASPr (Metabolism (Formation/Degradation) of AsnPheAsp): L-Asparagine + L-Aspartate + L-Phenylalanine = 2 H2O H2O + Asparaginyl-Phenylalanyl-Aspartate
- VMH ASNPHEASPr: 2 Water + Asparaginyl-Phenylalanyl-Aspartate => L-aspartate + L-asparagine + L-phenylalanine
